Ortholog: LysR family transcriptional regulator, regulator of gene expression of beta-lactamase
KEGG ortholog K17850
Symbol: ampR

## Pathways
* beta-Lactam resistance (map01501)

## Functional classification
* KEGG Orthology (KO) > Brite Hierarchies > Protein families: genetic information processing > Transcription factors
* Transcription factors > Prokaryotic type > Helix-turn-helix > LysR family

## Genes in model organisms
* Pseudomonas aeruginosa PAO1: ampR

## Cross-references
* COG: COG0583

## References
* Jacobs C et al. Cytosolic intermediates for cell wall biosynthesis and degradation control inducible beta-lactam resistance in gram-negative bacteria. Cell 88:823-32 (1997) PMID:9118225
* Balasubramanian D et al. The regulatory repertoire of Pseudomonas aeruginosa AmpC ss-lactamase regulator AmpR includes virulence genes. PLoS One 7:e34067 (2012) doi:10.1371/journal.pone.0034067
